MNXR120225: reaction in the MetaNetX namespace

Reaction: UDP + beta-D-glucuronosyl-(1->4)-alpha-D-galacturonosyl-(1->4)-beta-D-glucuronosyl-(1->4)-alpha-D-glucosyl-(C55 omega-saturated dolichyl phosphate) + H(+) = UDP-alpha-D-glucuronate + alpha-D-galacturonosyl-(1->4)-beta-D-glucuronosyl-(1->4)-alpha-D-glucosyl-(C55 omega-saturated dolichyl phosphate)
Mass and charge balanced.
EC numbers: 2.4.1

The same reaction in each source database:
- MetaCyc RXN-16597: UDP-alpha-D-glucuronate + alpha-D-galacturonosyl-(1->4)-beta-D-glucuronosyl-(1->4)-alpha-D-glucosyl-(C55 omega-saturated dolichyl phosphate) => beta-D-glucuronosyl-(1->4)-alpha-D-galacturonosyl-(1->4)-beta-D-glucuronosyl-(1->4)-alpha-D-glucosyl-(C55 omega-saturated dolichyl phosphate) + UDP + H+
- ModelSEED rxn46620: UDPglucuronate + alpha-D-GalA-(1->4)-beta-D-GlcA-(1->4)-beta-D-Glc-DolP = UDP + beta-D-GlcA-(1->4)-alpha-D-GalA-(1->4)-beta-D-GlcA-(1->4)-beta-D-Glc-DolP
